Glycerophospholipid metabolism in Geobacter sulfurreducens PCA
Subsystem of Published model iJS747, a genome-scale metabolic model of Geobacter sulfurreducens PCA. It holds 2 reactions and 2 genes.
The model file names no subsystems; reactions are grouped by the subsystem or pathway that their identifiers have in BiGG, VMH, KEGG or MetaCyc, so a group may be only a fragment of its pathway.

- glyc3p + nad <-> dhap + h + nadh in the cytoplasm. glycerol-3-phosphate dehydrogenase (NAD) (EC 1.1.1.8, 1.1.1.94), encoded by GSU0006.
- glyc3p + mqn7 -> dhap + mql7 in the cytoplasm. glycerol-3-phosphate dehydrogenase (menaquinone 7), encoded by GSU2761.